nitrosonium tetrafluoroborate
organism not stated, Comparative Toxicogenomics Database, MeSH C088437

Interactions in context:
- nitrosonium tetrafluoroborate inhibits the reaction [TNF protein results in increased activity of CASP3 protein] (PMID 9441900)

Effects on cell and tissue processes:
- nitrosonium tetrafluoroborate inhibits the reaction [TNF protein results in increased apoptotic DNA fragmentation], in Human Umbilical Vein Endothelial Cells (PMID 9441900)
- nitrosonium tetrafluoroborate inhibits the reaction [TNF protein results in increased apoptotic process], in Human Umbilical Vein Endothelial Cells (PMID 9441900)
